Pathway figure: NLRP3 Inflammasome via Oxidative Stress in SIMD
Paper: Mechanisms and Targeted Therapeutic Strategies in Sepsis-Induced Myocardial Dysfunction: The Role of NLRP3 Inflammasome-Mediated Inflammation. Yuan-Yuan Yu, et al. J Inflamm Res. 2025;18(NA). PMC12240000, F2
Text mining of the figure suggests these Homo sapiens genes: ADM, YME1L1, NLRP3, STS, PYCARD, CASP1, CASP2, CASP4, CASP5, CASP6, CASP8, CASP9, CASP10, CASP12, CASP14, CASP3, CASP7, IL18, IL1A, IL1B, P2RX7, IRF6, NFKB1

Caption: The Role of NLRP3 Inflammasome via Oxidative Stress in SIMD. Sepsis-induced oxidative stress promotes the generation of ROS through mitochondrial oxidation. The activation of P2X7 receptors by PAMPs and DAMPs triggers the influx of Ca2+ and the efflux of K+. The resulting calcium overload and ROS disrupt mitochondrial integrity, leading to the release of cytochrome C into the cytoplasm. This process facilitates the assembly of NLRP3 inflammasomes and induces apoptosis. Additionally, LPS activates the NF-κB signaling pathway, which promotes the expression of pro-IL-1β and pro-IL-18. Subsequently, activated caspase-1 cleaves pro-IL-1β and pro-IL-18 into their active forms
